Olfr1031 (MGI:MGI:3030865)
GO-CAM causal activity model. Organism: Mus musculus.

Annotated activities:
- Or5m8 acts causally upstream of or within sensory perception of smell [sequence alignment: PMID 14611657]
- Or5m8 acts causally upstream of or within G protein-coupled receptor signaling pathway [sequence alignment: PMID 14611657]
- Or5m8 has olfactory receptor activity [sequence alignment: PMID 14611657]
Other statements:
- Or5m8 (located in membrane) [sequence alignment: PMID 14611657]